Molecular Pathways: Targeting IDO1 and Other Tryptophan Dioxygenases for Cancer Immunotherapy
Molecular Pathways: Targeting IDO1 and Other Tryptophan Dioxygenases for Cancer Immunotherapy. Lijie Zhai, et al. Clin Cancer Res. ;21(24):5427-5433. PMC4681601, Figure 1

The high expression of active IDO1 leads to a commensurately high rate of tryptophan conversion and depletion. This induces cell cycle arrest and/or anergy in the effector cytotoxic lymphocyte (CTL) compartment via the eIF2a kinase-dependent GCN2 pathway. Simultaneously, this mechanism also contributes to the activation/maturation of Treg in association with CTLA4-mediated CD80/CD86 co-inhibition. Kynurenine (Kyn) directly induces the apoptosis of CTL by an uncharacterized mechanism, while interacting with the aryl hydrocarbon receptor (AhR) in naïve CD4+ T cells, resulting in the induction of FoxP3+ iTreg. AhR interacts with the aryl hydrocarbon receptor nuclear translocator (ARNT) to mediate the specific transcriptional programming. Coincidently, IDO1 non-enzymatically enforces immunosuppression through two intrinsic immunoreceptor tyrosine-based inhibitory motifs (ITIM) in antigen presenting cells (APC). TGF-β signaling results in the phosphorylation of the IDO1 ITIM, triggering non-canonical NF-κB activation and phosphorylation of IKKα, followed by nuclear translocation of the NF-κB subunits, p52 and RelB and autocrine reinforcement of IDO1 and TGF-β expression. The high affinity Trp transporter is expressed by APC and tumor cells, with the majority of agonists leading to IDO1 activity demonstrated in APC. Similarly, the oncogene, c-KIT, and tumor-suppressor gene, Bin1, as well as the IL-6/AhR/STAT-3 signaling loop, have also been shown to impact the regulation of IDO1 in tumor cells. (, –). Notably, in the presence of IDO1/IDO2/TDO, Kyn accumulation simultaneously contributes to Treg activation, promoting the disabling and/or apoptosis of CTL, thereby supporting tumor outgrowth by virtue of an unproductive antitumor response. TGF-βR: transforming growth factor-beta receptor; IL-6R: interleukin-6 receptor; IRF1: interferon response factor 1; GITRL: glucocorticoid-induced TNFR-related protein ligand; IFN-αR: interferon alpha receptor; TLR4: toll-like receptor 4; LPS: lipopolysaccharide; MHC I/II: major histocompatibility complex I/II; EP2: prostaglandin receptor E2; PGE2: prostaglandin E2; TNF-αR: tumor necrosis factor alpha; SHP: SH2 domain containing protein tyrosine phosphatase; SOCS3: suppressor of cytokine signaling 3; mTOR: mammalian target of rapamycin; Etv4: ETS translocation variant 4; STAT: signal transducer and activator of transcription; PKCθ: protein kinase C theta; Bin1: Myc box-dependent-interacting protein 1; GCN2: general control nonderepressible 2; PKA: protein kinase A.

Candidate Homo sapiens genes, from OCR of the figure and alias matching: KIT, IDO1, SOCS3, AHR, ARNT, MTOR, IRF1, APC, CD4, TLR9, TLR4, FOXP3
